GTF2H2B (Homo sapiens): relations recorded in Comparative Toxicogenomics Database

GTF2H2B is affected by N,N-diethyl-m-toluamide [PMID 28991164]; N-methyl-4-phenylpyridinium [PMID 24810058]; aflatoxin B1 [PMID 27153756]; ethyl methanesulfonate [PMID 23649840]; fipronil [PMID 28991164]; paracetamol [PMID 26497421]; sunitinib [PMID 31533062]; trichostatin A [PMID 24935251]; valproic acid [PMID 24383497].